CDH1 (Homo sapiens): relations recorded in Comparative Toxicogenomics Database
This database curates links between chemicals and genes. Its gene-to-gene pairs are inferred by rule, often only because both genes are linked to the same chemical, so the cited papers may not show a direct effect.

CDH1 controls expression of FOXM1 [PMID 22094256]; THBS1 [PMID 25756282].
CDH1 has its expression controlled by AGT; AHNAK; AHR [PMID 28284859]; AKR1B1; AKT1 [PMID 31348943]; ALCAM [PMID 34995009]; ALKBH5 [PMID 34995009]; ATF3 [PMID 34364923]; BMP2; BMP7 [PMID 20696222]; BRAF; CADM1 [PMID 29070520]; CAT [PMID 23518002]; CLDN2 [PMID 37121296]; CTNNB1 [PMID 12646922, 32112862, 35115509]; CXCL12; CXCL8 [PMID 33396024]; CXCR4 [PMID 33617803]; DICER1 [PMID 25351418]; DKK1 [PMID 29163160]; DNMT3A [PMID 16887905]; DNMT3B [PMID 16887905]; EGF [PMID 19593637]; EGFR [PMID 31773452]; EIF4E.
CDH1 has its expression controlled by ERBB2 [PMID 31773452, 33396024]; ESR1 [PMID 35044086]; FGD5-AS1 [PMID 34520751]; FGF2 [PMID 37664457]; FOSL1 [PMID 35499148]; FOXA1 [PMID 26363213]; GATA3 [PMID 37269932]; GH1 [PMID 23851143]; GJA1 [PMID 37356649]; GREM1 [PMID 22525892]; HGF; HIF1A [PMID 22340517, 22648416, 35248696]; HMGA2 [PMID 25725129]; HOTAIR [PMID 25447409, 34364922]; HPGD [PMID 35817254]; HTRA1 [PMID 36861143]; IL24 [PMID 17024233]; IL6 [PMID 24004609, 31128153]; ITGB1 [PMID 32818624]; LINC00673 [PMID 31778776]; LRP6 [PMID 29216394]; MAPK14 [PMID 21829520]; MEG3 [PMID 31003765, 33547861]; MIR17 [PMID 34364922]; MIR191 [PMID 29277653].
CDH1 has its expression controlled by MIR200C [PMID 29113749]; MIR21 [PMID 26101800]; MIR30A [PMID 37543170]; MIR30D [PMID 27481218]; MIR33B [PMID 25725129]; MIR34C [PMID 35499148]; MIR455 [PMID 29216394]; MIR491 [PMID 24680928]; MMP9 [PMID 29805589]; NCOA4; NEDD4L [PMID 35654123]; NFE2L2 [PMID 32097614, 35124418]; NOG [PMID 27188386]; NOTCH1 [PMID 25118938, 31348943]; PDE4D [PMID 37020384]; PKM [PMID 28284859, 31003765]; POSTN [PMID 33010222]; PPARA [PMID 23978332]; PPARG [PMID 16197558, 34995009]; RAB27A [PMID 34291859]; RAB27B [PMID 34291859]; RHOA [PMID 25756282]; S100A1; SEPTIN9; SHH [PMID 33070227].
CDH1 has its expression controlled by SLC31A1 [PMID 26174737]; SMAD2 [PMID 27856280]; SNAI1 [PMID 20348013, 25118938, 28888487, 33396024, 34233590, 37543170]; SNAI2; SOD2 [PMID 23412769]; SQSTM1 [PMID 28888487]; STAT3 [PMID 26101800]; TGFB1 [PMID 20696222, 21829520, 24727557, 26685284, 26701723, 29113749 and 6 more]; TLN1 [PMID 29108245]; TLR4; TNF; VDR [PMID 15489543, 31472180]; VEGFA [PMID 30654085]; VIM [PMID 34291859]; WNT7A [PMID 25174399]; ZEB2 [PMID 31348943].
CDH1 has its state changed by ABCG2 [PMID 37660740]; AKR1C3 [PMID 18791180, 21910479]; AKR7A2 [PMID 18791180, 21910479]; ALB [PMID 11961005, 18791180]; ALOX5 [PMID 10698703, 18791180]; AOC3 [PMID 16081681, 18791180]; APP [PMID 12192006, 18791180, 24276282]; AQP7 [PMID 11972053, 31773452]; AQP9 [PMID 11972053, 19341753, 31773452]; AS3MT [PMID 28537708, 31773452]; ATP7A [PMID 18791180, 29058724]; CA1 [PMID 16844947, 23720494]; CAT [PMID 7491977, 9825118, 11297530, 11641398, 18791180, 18930813 and 7 more]; CSF2 [PMID 18791180, 37871686]; CTNNB1 [PMID 16489032]; CTSL [PMID 23968587, 31773452]; CYP1A1 [PMID 18791180, 25061110]; CYP1A2 [PMID 18791180, 25061110]; CYP2C9 [PMID 18791180, 25061110]; CYP2D6 [PMID 18791180, 25061110]; CYP2E1 [PMID 18791180, 25061110]; CYP3A4 [PMID 18791180, 25061110]; CYP4A11 [PMID 18791180, 25061110]; DCXR [PMID 18791180, 28595002]; DNMT3B [PMID 30220071].
CDH1 has its state changed by EGF [PMID 1502195, 7962096, 8081883, 14517306, 16844947, 18316596]; EGFR [PMID 7962096, 8081883, 14517306, 18316596, 31773452]; ERBB2 [PMID 31773452]; ESR1 [PMID 31689473]; GCLC [PMID 18556457, 18791180]; GPX1 [PMID 8824885, 18791180]; GSTO1 [PMID 16930657, 31773452]; HRAS [PMID 14971653, 23518002]; HSPA1B [PMID 16513158, 16844947]; HTN3 [PMID 18791180, 18975018]; IAPP [PMID 18791180, 23793354]; IFNA1 [PMID 16005709, 16844947]; IFNA13 [PMID 16005709, 16844947]; IFNG [PMID 16844947, 18791180, 19306086, 24518246]; IGF1 [PMID 18791180, 22843358]; IL13 [PMID 18791180, 24518246]; IL1A [PMID 1502195, 9278552, 16844947]; IL1B [PMID 1502195, 10802230, 16844947, 18791180]; IL24 [PMID 17024233]; IL6 [PMID 16513158, 16844947, 20471814, 21333594]; INS [PMID 18791180, 22031853]; LEP [PMID 10965932, 16844947]; MCOLN1 [PMID 16844947, 20864526]; MIR182 [PMID 16844947, 22045813]; MIR183 [PMID 16844947, 22045813].
CDH1 has its state changed by MIR96 [PMID 16844947, 22045813]; MT1A [PMID 22995156]; MT2A [PMID 20303360, 21328412]; NBDY [PMID 16844947, 23720494]; NGB [PMID 16844947, 19154338]; NQO1 [PMID 9343371, 15044633, 18791180]; PNP [PMID 12928150, 19248796, 31773452]; POR [PMID 18791180, 20561902, 21215309, 25061110, 27558805, 29058724]; PPCDC [PMID 16844947, 23720494]; PRDX1 [PMID 18791180]; PRKCD [PMID 18791180, 25523949, 27203386]; PRNP [PMID 17112476, 18791180]; PSEN1 [PMID 2007622, 8058792, 8608588, 11076937, 11112695, 11928810 and 21 more]; SIRT6 [PMID 18791180, 36356655]; SLC11A2 [PMID 12388109, 16844947, 19306086, 22562489, 28904291]; SLC30A1 [PMID 16844947, 18615482]; SLC30A2 [PMID 16844947, 17065149, 17126599, 17349999, 19494234, 19496757]; SLC30A3 [PMID 16844947, 17349999]; SLC30A5 [PMID 16844947, 17234632]; SLC30A8 [PMID 16844947, 16984975]; SLC39A1 [PMID 11301334, 12888280, 14525987, 15322118, 16844947, 17126599 and 1 more]; SLC39A14 [PMID 28904291]; SLC39A4 [PMID 12801924, 14709598, 15322118, 16844947, 17126599, 17202136]; SLC39A6 [PMID 12839489, 16844947, 17126599, 18272141]; SLC39A8 [PMID 16844947, 18390834, 18556457, 18791180, 22345571, 26102734 and 1 more].
CDH1 has its state changed by SLC45A4 [PMID 18791180, 29058724]; SLC47A1 [PMID 27871888]; SLC47A2 [PMID 27871888]; SLCO1B1 [PMID 16479312, 31773452]; SNCA [PMID 18791180]; SOD1 [PMID 8824885, 18791180]; SOD2 [PMID 10464329, 11297530, 12538496, 16162655, 16910777, 18791180 and 5 more]; SP1 [PMID 18556457, 18791180]; TNF [PMID 7532385, 7534305, 9374527, 10802230, 12723939, 16513158 and 6 more]; TRPM7 [PMID 16844947, 30770447, 32080757]; TRPV5 [PMID 16844947, 23968883]; TRPV6 [PMID 16844947, 21146870, 23968883]; VEGFA [PMID 18791180, 31162603].
CDH1 is affected by (+)-Tetrandrine [PMID 30549224]; (+)-schisandrin B [PMID 31697999]; (+)-sesamin [PMID 33561518]; (-)-citrinin [PMID 29673704]; (-)-demecolcine [PMID 23649840]; (-)-epigallocatechin 3-gallate [PMID 25839702]; (20S)-ginsenoside Rg3 [PMID 24793912]; (S)-colchicine [PMID 10413674]; 1,1,1-Trichloro-2-(o-chlorophenyl)-2-(p-chlorophenyl)ethane [PMID 26225806]; 1-nitropyrene [PMID 19041380]; 17beta-estradiol [PMID 20106945, 25690688, 26407941, 27539251, 28844962, 31614463 and 3 more]; 17beta-hydroxy-17-methylestra-4,9,11-trien-3-one [PMID 17440980]; 2,3,7,8-tetrachlorodibenzodioxine [PMID 12377990, 16619036, 19490989, 20106945, 21632981, 22134133 and 9 more]; 2,4-Dihydroxybenzophenone [PMID 27145024]; 2-(2-amino-3-methoxyphenyl)chromen-4-one [PMID 19593637, 22573546, 25656647, 27474067]; 3,3',4,4',5-pentachlorobiphenyl [PMID 28284859]; 3,3'-diindolylmethane [PMID 28844962]; 3,4-dihydroxybenzaldehyde [PMID 25582705]; 3-Nitrobenzanthrone [PMID 34036453]; 3-methylcholanthrene [PMID 16619036]; 4,4'-sulfonyldiphenol [PMID 28808208, 30616060, 31945527]; 4-(N-nitrosomethylamino)-1-(3-pyridyl)butan-1-one [PMID 30236600]; 4-hydroxy-17beta-estradiol [PMID 31364906]; 4-hydroxyhexenal [PMID 28760545]; 4-hydroxynon-2-enal [PMID 34503147].
CDH1 is affected by 4-tert-octylphenol [PMID 27145024]; 5-aza-2'-deoxycytidine [PMID 16613325, 16887905, 17194187, 17417771, 18025290, 18055864 and 8 more]; 5-azacytidine [PMID 17520682]; 5-fluorouracil [PMID 15352031, 26310874]; 6-chloro-2,3,4,9-tetrahydro-1H-carbazole-1-carboxamide [PMID 31472180]; 6-propyl-2-thiouracil [PMID 36942326]; 7,12-dimethyltetraphene [PMID 29663660]; 8'-apo-beta,psi-caroten-8'-al [PMID 17034753]; 8-Br-cAMP [PMID 32028606]; 9,9-bis(4-hydroxyphenyl)fluorene [PMID 31327139]; 9-cis-retinoic acid [PMID 17034753]; AM-251 [PMID 27936102]; Aluminum [PMID 32437896]; Aroclor 1254 [PMID 27481218]; Arsenic [PMID 30220071, 32645460, 33047385, 33396024, 36861143]; Arsenic Trioxide [PMID 16613325, 17512576, 23104537, 23851143, 24680928, 29396848 and 4 more]; Butylbenzyl phthalate [PMID 22552774]; CH-223191 [PMID 29704546]; CHIR 99021 [PMID 34687144]; Calcimycin [PMID 18791180]; Cirsimarin [PMID 35710092]; Copper [PMID 30911355]; Cryptotanshinone [PMID 30208247]; DDT [PMID 22902829, 24820114]; Delta(9)-tetrahydrocannabinol [PMID 29805589, 37567336].
CDH1 is affected by Destruxin B [PMID 24434019]; Dictamnine [PMID 30266538, 34861243]; Dithiothreitol [PMID 31873818]; FR900359 [PMID 37730182]; Gamabufogenin [PMID 33010222]; Ginkgoic acid [PMID 33508304]; Glucose [PMID 21829520, 26045780, 29163160, 33992720, 35445903, 35961541]; Glyphosate [PMID 37047296]; Honokiol [PMID 32032644, 34973135]; LY294002 [PMID 23921149, 25118938, 25656647, 26363213, 27856280, 30609689 and 1 more]; Lactic Acid [PMID 30851411]; ML-7 [PMID 16030252]; Mercury [PMID 26600472]; N(alpha)-methyl-L-tryptophan [PMID 31054353]; N,N,N',N'-tetrakis(2-pyridylmethyl)ethylenediamine [PMID 16844947]; N-acetyl-L-cysteine [PMID 18791180, 22648416, 24820114, 28284859, 32687844, 32687961 and 1 more]; N-methyl-N-nitrosourea [PMID 27221058]; Nicotine [PMID 18844224, 20061081, 23219715]; Nonylphenol [PMID 25690688]; O-methyleugenol [PMID 32234424]; Ophiopogonin D [PMID 32818624]; Osajin [PMID 20706672]; PP2 [PMID 19593637, 31873818, 32956863, 35044086]; Pachymic acid [PMID 28578904]; PhIP [PMID 22307971, 22581815].
CDH1 is affected by Pomiferin [PMID 20706672]; Radon [PMID 32949624]; Resveratrol [PMID 18089832, 20637737, 20706672, 22692956, 23146760, 23921149 and 5 more]; Rosiglitazone [PMID 16806087, 22684020]; S-allylcysteine [PMID 17155983]; S3I-201 [PMID 25476160]; SB 203580 [PMID 28694203, 33396024]; Salinomycin [PMID 26896736, 30273566]; Selamectin [PMID 26078298]; Shikonin [PMID 37268198]; Sinomenine [PMID 37436133]; Tanshinone I [PMID 32097614, 32886829]; Tiron [PMID 22648416]; Tubeimoside II [PMID 33412154]; U0126 [PMID 17596522, 19285010, 20061081, 22307971, 30723155, 32441858 and 2 more]; Verapamil [PMID 34217686]; Vincristine [PMID 23649840]; XAV939 [PMID 32112862]; Y-27632 [PMID 16030252]; Yessotoxin [PMID 17118960]; Zinc deficiency [PMID 16844947, 18356318]; [6]-Shogaol [PMID 36341865]; acadesine [PMID 36044967]; acetylsalicylic acid [PMID 19184424]; acrolein [PMID 32699268].
CDH1 is affected by acrylonitrile [PMID 30236600]; acteoside [PMID 33522686]; afimoxifene [PMID 19593637]; aflatoxin B1 [PMID 20106945, 22100608, 27153756, 28943387]; aldosterone [PMID 17596522]; all-trans-4-oxoretinoic acid [PMID 17034753]; all-trans-4-oxoretinol [PMID 17034753]; all-trans-retinoic acid [PMID 16211290, 16236135, 16788091, 17034753, 21934132, 23527294 and 4 more]; all-trans-retinol [PMID 17034753]; allopurinol [PMID 22648416]; alpha-naphthoflavone [PMID 31364906]; alpha-pinene [PMID 32699268]; amiodarone [PMID 26515726]; andrographolide [PMID 31128153, 35917943]; anthra[1,9-cd]pyrazol-6(2H)-one [PMID 15588916, 33396024]; antroquinonol [PMID 25656647]; arecoline [PMID 32441858]; aristolochic acid A [PMID 22525892, 25663515, 31048001, 32898628, 37084829]; aristolochic acids [PMID 20696222]; arsenite(3-) [PMID 17373649, 21344382, 24004609, 31773452, 35124418]; aspartame [PMID 33992720]; aucubin [PMID 35961541]; azaspiracid [PMID 17118960, 20547569]; bafilomycin A1 [PMID 36044967]; belinostat [PMID 26272509, 27188386].
CDH1 is affected by benzo[a]pyrene [PMID 17690111, 19770486, 20106945, 21467743, 21632981, 21803694 and 11 more]; benzo[b]fluoranthene [PMID 17690111]; benzophenanthridine [PMID 23117580]; beta-carotene [PMID 17034753, 26733226]; bicalutamide [PMID 17440980]; bis(2-ethylhexyl) phthalate [PMID 30944277, 31163220, 36328110]; bisphenol A [PMID 23391485, 25181051, 25690688, 26026914, 26063408, 26363213 and 15 more]; bisphenol F [PMID 28808208]; blebbistatin [PMID 16030252]; bosutinib [PMID 16489032]; butan-1-ol [PMID 29432896]; butanal [PMID 26079696]; butein [PMID 35130734]; cadmium atom [PMID 24798214, 32080757, 34687772]; cadmium dichloride [PMID 15618353, 18791180, 25118938, 25882684, 30998937, 34905088]; caffeine [PMID 35688186]; calcitriol [PMID 11519864, 15489543, 16051482, 26485663]; cannabidiol [PMID 31250491, 37567336]; cannabinoid [PMID 31250491]; cantharidin [PMID 31945315]; capsaicin [PMID 36044967]; carbamazepine [PMID 24752500]; carboxy-PTIO [PMID 35985571]; celecoxib [PMID 17224647, 19682443, 29932878]; chelator [PMID 30911355].
CDH1 is affected by chlordecone [PMID 11695219]; chlorogenic acid [PMID 20706672]; chloropicrin [PMID 26352163, 28476498]; chlorpyrifos [PMID 32956863]; chromium(6+) [PMID 23518002, 27323401]; chrysin [PMID 24122885, 30578657]; ciglitazone [PMID 12391285, 16197558]; cisatracurium [PMID 33617803]; cisplatin [PMID 21618587, 23300844, 27392435, 34687144]; clionasterol [PMID 31112703]; cobalt dichloride [PMID 26174737, 35248696]; cocaine [PMID 12629581]; colforsin daropate hydrochloride [PMID 10413674, 30983542]; copper(II) sulfate [PMID 19549813, 33744278]; cordycepin [PMID 35186504, 35732609, 35774120]; coumarin [PMID 32578917]; crocidolite asbestos [PMID 18687144, 22573546, 24160326, 28056339]; curcumin [PMID 19573523, 25656647, 34233590, 36640941]; cyclosporin A [PMID 20106945, 21354196, 22155090, 22416070]; cyhalothrin [PMID 34503147]; cyprodinil [PMID 34503147]; cytochalasin D [PMID 25756282]; deguelin [PMID 22986522, 28509438]; delphinidin [PMID 29451351]; deoxycholic acid [PMID 22223758].
CDH1 is affected by desipramine [PMID 34969174]; diallyl disulfide [PMID 20600798]; diallyl trisulfide [PMID 23412769]; dibenzo[a,l]pyrene [PMID 15735009, 31255691]; dibutyl phthalate [PMID 22552774, 30053495, 32860865, 33331133, 37356649]; dichloroacetic acid [PMID 33405312]; dichloromethane [PMID 34280354]; diclofenac [PMID 19628293, 24752500]; dieckol [PMID 31291034]; dimethyl sulfoxide [PMID 35366062]; dioxygen [PMID 22340517, 25351418, 30266538, 34995009]; dorsomorphin [PMID 27188386, 35248696, 36044967]; doxorubicin [PMID 26701723, 32886829, 35186504]; embelin [PMID 24694877]; endosulfan [PMID 22677888, 22902829, 28108160, 29391264, 32413665, 36513242]; entinostat [PMID 26272509, 27188386, 29845424]; eplerenone [PMID 17596522]; epoxomicin [PMID 35124418]; ergosta-4,6,8(14),22-tetraen-3-one [PMID 28578904]; erlotinib hydrochloride [PMID 22223758]; ethanol [PMID 23378141, 29432896]; everolimus [PMID 28258630]; fenbendazole [PMID 35569513]; ferrostatin-1 [PMID 36341865]; fisetin [PMID 30802432, 31606474].
CDH1 is affected by flubendazole [PMID 30075109]; fludioxonil [PMID 27539251, 34503147]; fluoranthene [PMID 17690111]; folic acid [PMID 17868486, 23378141, 28639913, 28752528, 29070520, 31447676 and 1 more]; formaldehyde [PMID 23649840, 28937961, 30236600]; fulvestrant [PMID 19593637, 25690688, 26407941, 27145024, 27539251, 28284859 and 3 more]; geldanamycin [PMID 17024233]; gemcitabine [PMID 17039268]; genistein [PMID 26407941, 29899271, 33396024]; glycidyl methacrylate [PMID 36641056]; glycyrrhizinic acid [PMID 33522686]; heptachlor [PMID 22902829, 30719927]; hydrogen peroxide [PMID 18791180, 22580338, 32659284, 33412154]; hydroxyflutamide [PMID 28163245]; indometacin [PMID 15963497]; iprodione [PMID 34503147]; isobutanol [PMID 29432896]; isoorientin [PMID 34019859]; isopimaric acid [PMID 36754215]; isoprene [PMID 30236600]; isovitexin 8-C-beta-glucoside [PMID 21803027, 30609689]; ivermectin [PMID 26078298]; jaspamide [PMID 20388789, 25756282]; ketamine [PMID 28331066]; lapatinib [PMID 26643609, 32890875, 33396024].
CDH1 is affected by latrunculin A [PMID 20547569]; limonin [PMID 30738134]; linalool [PMID 26703569]; lipopolysaccharide [PMID 25069516, 25613284, 35953652]; liraglutide [PMID 34534549]; lithium chloride [PMID 20348013, 22134133, 32112862, 35985571]; lithocholic acid [PMID 15489543, 31472180]; loliolide [PMID 36707041]; losartan [PMID 28578904, 33007385]; lupeol [PMID 31112703]; luteolin [PMID 27474067, 32268164]; mangiferin [PMID 23707762, 32420661]; masoprocol [PMID 18418215]; mebendazole [PMID 30075109]; melittin [PMID 22613720]; menadione [PMID 31238027]; mercury dibromide [PMID 26272509, 27188386]; metformin [PMID 37409753]; methotrexate [PMID 21114963]; methylarsonous acid [PMID 20886546]; methylmercury chloride [PMID 20864626, 23179753, 23458150, 26272509, 27188386]; microcystin-LR [PMID 27856280]; mifepristone [PMID 17584828]; mithramycin [PMID 19593637]; monocrotaline [PMID 36942326].
CDH1 is affected by morusin [PMID 25476160]; nickel dichloride [PMID 22648416]; nickel sulfate [PMID 15588916, 16780908, 22648416]; niclosamide [PMID 25174399, 26643609, 30143678, 35115509]; nitric oxide [PMID 20179380]; ochratoxin A [PMID 16857307, 29673704, 32617660, 35543154]; okadaic acid [PMID 31115591]; organotin compound [PMID 32525019]; oridonin [PMID 30243739]; ouabain [PMID 28795476]; ozone [PMID 29791759, 32699268]; p-chloromercuribenzoic acid [PMID 26272509]; p-cresol sulfate [PMID 31873818]; palbociclib [PMID 22869556]; panobinostat [PMID 26272509, 27188386]; paracetamol [PMID 21420995, 26690555, 29067470, 32479839]; paraquat [PMID 25873302, 28624451, 30265375, 30317802, 30403199, 34364922 and 1 more]; parecoxib [PMID 35917206]; pelargonidin [PMID 30753810]; perfluorohexanesulfonic acid [PMID 34843762]; perfluorooctane-1-sulfonic acid [PMID 23948355, 32790152]; perfluorooctanoic acid [PMID 23948355, 23978332, 32700164, 32790152]; pesticide [PMID 29250973]; phenol red [PMID 31629898]; phenylmercury acetate [PMID 26272509, 27188386].
CDH1 is affected by phorbol 13-acetate 12-myristate [PMID 25656647]; pinostrobin [PMID 37164308]; plerixafor [PMID 28844962]; poly(ethylene glycol) [PMID 22558349]; polychlorobiphenyl [PMID 29250973]; polyphenol [PMID 31995279]; procyanidin B2 [PMID 25839702]; procymidone [PMID 34503147]; prostaglandin E2 [PMID 30208247]; pterostilbene [PMID 23921149]; puerarin [PMID 20706672]; pyrrolidine dithiocarbamate [PMID 36722465]; quartz [PMID 35499148]; quercetin [PMID 21632981, 27279714, 28431985, 32530119, 33070227]; quercitrin [PMID 25193878]; quinolin-8-ol [PMID 21632981]; reactive oxygen species [PMID 24489904]; reparixin [PMID 33396024]; ribonucleotide; ridaforolimus [PMID 32949624]; rolipram [PMID 37020384]; rotenone [PMID 17596522]; ruxolitinib [PMID 24820114]; sevoflurane [PMID 35953652]; silicon dioxide [PMID 25895662, 28425640, 29113749, 30391304, 31028789, 32097614 and 8 more].
CDH1 is affected by silver molecular entity [PMID 29703973]; sirolimus [PMID 28888487]; sodium arsenite [PMID 12634122, 16507464, 21292642, 22648416, 22662215, 24068038 and 18 more]; solasodine [PMID 37121296]; sorafenib [PMID 21360571, 24434019]; sorbinil [PMID 28137510]; stattic [PMID 33396024]; sulforaphane [PMID 29899271, 31838189]; sulindac sulfide [PMID 12391285]; syringin [PMID 35580997]; tacrolimus hydrate [PMID 22416070]; tamoxifen [PMID 23921149, 26908177, 32530119, 33024228]; taraxasterol [PMID 35128947]; teprenone [PMID 37307957]; tetraethylenepentamine [PMID 26174737]; thalidomide [PMID 34520751]; thymoquinone [PMID 32112862, 35774120]; tolfenamic acid [PMID 31381904]; trichloroethene [PMID 34233590]; trichostatin A [PMID 18025290, 18584348, 23518002, 24935251, 26272509, 27188386]; triclosan [PMID 28844962, 30510588, 33171535]; triphenyl phosphate [PMID 35776891]; tris(2-butoxyethyl) phosphate [PMID 29024780]; troglitazone [PMID 19285010, 22684020]; tyrphostin AG 1478 [PMID 25856345].
CDH1 is affected by ubiquinone-0 [PMID 36847822]; urethane [PMID 28818685]; valproic acid [PMID 19628293, 23179753, 23527032, 24383497, 24935251, 26272509 and 5 more]; volatile organic compound [PMID 32699268]; vorinostat [PMID 17417771, 27188386]; warfarin [PMID 26206560]; wortmannin [PMID 25856345]; zearalenone [PMID 33419253].
CDH1 is in a complex with CTNNB1 [PMID 11113628, 14718571, 16038619, 16184169, 26701804]; ENTPD6; ESR1; HDAC1; HIF1A; JUP [PMID 11113628]; SNAI1; SNAI2.